A KEGG ortholog group

[Functional classification]
KEGG Orthology (KO) > Brite Hierarchies > Protein families: genetic information processing > Transfer RNA biogenesis
Enzymes > 2. Transferases > 2.1  Transferring one-carbon groups > 2.1.1  Methyltransferases > 2.1.1.229  tRNA (carboxymethyluridine34-5-O)-methyltransferase
Transfer RNA biogenesis > Eukaryotic type > tRNA modification factors > Methyltransferases

The ortholog described above: tRNA (uracil-5-)-methyltransferase TRM9
KEGG ortholog K15444
Symbol: TRM9
EC: 2.1.1.229

[Genes in model organisms]
Saccharomyces cerevisiae (budding yeast): TRM9
Schizosaccharomyces pombe (fission yeast): trm9

[Cross-references]
COG: COG0500
GO: 0016300

[References]
Kalhor HR and Clarke S. Novel methyltransferase for modified uridine residues at the wobble position of tRNA. Mol Cell Biol 23:9283-92 (2003) PMID:14645538
